A compound

Properties:
* Formula: C21H24N2O4
* Exact mass: 368.1736
* Mol weight: 368.43

This compound is Uncarine D.
KEGG compound C17596
Also called: Speciophylline

Cross-references:
* CAS: 4697-68-1
* PubChem: 96023941
* ChEBI: 81204
* KNApSAcK: C00025220
* J-GLOBAL: J17.859D
